VPS1 bundles actin in prep for endocytosis
GO-CAM causal activity model. Organism: Saccharomyces cerevisiae S288C.

Activities:
1. actin filament binding, enabled by VPS1 [PMID 25772449]
   part of: actin filament bundle assembly (part of vesicle scission involved in endocytosis) [PMID 25772449]

2. actin filament binding, enabled by VPS1 [PMID 26478779]
   part of: actin filament bundle assembly (part of plasma membrane invagination (part of endocytosis)) [PMID 26478779]

Gene products: VPS1